Cltrn-Slc6a19 complex
Organism: Mus musculus
Source: CORUM 5.0

Subunits:
1. Cltrn
2. Slc6a19